MNXR102474: Oleate desaturase (18:1(9Z)/18:2(9Z,12Z)) (PE)

Reaction: 2 NADH (MNXM10) + O2 (MNXM735438) + Phosphatidylethanolamine (18:1(9Z)/18:1(9Z)) (MNXM737426) = Phosphatidylethanolamine (18:1(9Z)/18:2(9Z,12Z)) (MNXM146447) + 2 NAD(+) (MNXM8) + 2 H2O (WATER)
Not balanced or not checked.

The same reaction in each source database:
- BiGG PEDS1819Z1829Z12Z (Oleate desaturase (18:1(9Z)/18:2(9Z,12Z)) (PE)): 2 H2O H2O + 2 Nicotinamide adenine dinucleotide + Phosphatidylethanolamine (18:1(9Z)/18:2(9Z,12Z)) = 2 Nicotinamide adenine dinucleotide - reduced + O2 O2 + Phosphatidylethanolamine (18:1(9Z)/18:1(9Z))
